Zcchc24 (MGI:MGI:1919168)
GO-CAM causal activity model. Organism: Mus musculus.

Annotated activities:
- Zcchc24 acts causally upstream of or within regulation of gliogenesis [PMID 22500632]
Other statements:
- Zcchc24 has no recorded location [GO_REF:0000015]